A KEGG ortholog group

Functional classification
  KEGG Orthology (KO) > Not Included in Pathway or Brite > Unclassified: metabolism > Enzymes with EC numbers

This ortholog is TatD DNase family protein.
KEGG ortholog K03424
Symbol: tatD
EC: 3.1.21.-

Genes in model organisms
  Homo sapiens (human): TATDN3, TATDN1, TATDN2
  Mus musculus (house mouse): Tatdn2, Tatdn3, Tatdn1
  Drosophila melanogaster (fruit fly): CG3308, CG3358
  Caenorhabditis elegans (nematode): B0432.8, crn-2, Y37H2A.1
  Saccharomyces cerevisiae (budding yeast): YBL055C
  Arabidopsis thaliana (thale cress): AT3G03500, AT3G52390, AT5G17570
  Escherichia coli K-12 MG1655: ycfH, yjjV, tatD
  Bacillus subtilis subsp. subtilis 168: yabD
  Rattus norvegicus (rat): Tatdn3, Tatdn1-ps1, Tatdn2, Tatdn1
  Danio rerio (zebrafish): tatdn1, tatdn3, tatdn2, tatdn3l
  Schizosaccharomyces pombe (fission yeast): SPOM_SPBC17A3.08
  Oryza sativa japonica (Japanese rice): 4336745, 4342435, 4342437
  Mycobacterium tuberculosis H37Rv: tatD
  Pseudomonas aeruginosa PAO1: mttC, PA2959, PA3564

Cross-references
  COG: COG0084

References
  Wexler M et al. TatD is a cytoplasmic protein with DNase activity. No requirement for TatD family proteins in sec-independent protein export. J Biol Chem 275:16717-22 (2000) doi:10.1074/jbc.M000800200
